OR6S1 (olfactory receptor, family 6, subfamily S, member 1)
Signalling relations curated in SPIKE. Organism: Homo sapiens.

- Member of: Olfactory receptors-F6 (family)